Drug group: Pleuromutilin
KEGG drug group DG01813

[Class]
Antibacterial

[Members]
D05720  Retapamulin (USAN/INN)
Lefamulin
D11631  Lefamulin (USAN/INN)
D11632  Lefamulin acetate (USAN)
Tiamulin
D06127  Tiamulin (USP/INN)
D06128  Tiamulin fumarate (USP)
Valnemulin
D08665  Valnemulin (INN)
D08666  Valnemulin hydrochloride (BAN)
